# Protomycinolide IV
KEGG compound C15685

Properties
  Formula: C21H32O4
  Exact mass: 348.2301
  Mol weight: 348.48
  Sequence: 0 Mtk  1 Mtd  2 Mad  3 Man  4 Mte  5 Mtk  6 Mtd  7 Man
  Type: PK
  Organism: Micromonospora griseorubida
  Gene: 0-2 mycAI [UP:Q83WF0]; 3 mycAII [UP:Q83WE9]; 4-5 mycAIII [UP:Q83WE8]; 6 mycAIV [UP:Q83WE7]; 7 mycAV [UP:Q83WE6]

Reactions
  dTDP-D-desosamine + Protomycinolide IV <=> Mycinamicin VIII + dTDP (R10876, EC 2.4.1.-)
  3 Malonyl-CoA + 5 Methylmalonyl-CoA + 7 NADPH + 7 H+ <=> Protomycinolide IV + 8 CoA + 8 CO2 + 4 H2O + 7 NADP+ (R12660)

Pathways
  Biosynthesis of 12-, 14- and 16-membered macrolides (map00522)
  Metabolic pathways (map01100)
  Biosynthesis of secondary metabolites (map01110)

Modules
  Mycinamicin biosynthesis, malonyl-CoA + methylmalonyl-CoA => protomycinolide IV => mycinamicin II (M00934)

Classification
  Lipids > PK  Polyketides > PK04 Macrolides and lactone polyketides

Cross-references
  CAS: 79495-87-7
  PubChem: 47205011
  ChEBI: 80021
  J-GLOBAL: J923.967G
